Senkyunolide
KEGG compound C17853

Properties:
* Formula: C12H16O2
* Exact mass: 192.1150
* Mol weight: 192.25

Cross-references:
* CAS: 63038-10-8
* PubChem: 163311855
* ChEBI: 179916
* KNApSAcK: C00031368
